Candidate Homo sapiens genes, from OCR of the figure and alias matching: NOTCH2, HES5, NOTCH1, HES1, NOTCH3, NOTCH4, NUMB, RBPJ

Caption: The endocannabinoid AEA positively regulates the Notch pathway. Up-regulation of Nct by AEA plays a central role in AEA-mediated regulation of the Notch pathway in cultured cortical neurons.
Paper: The Endocannabinoid, Anandamide, Augments Notch-1 Signaling in Cultured Cortical Neurons Exposed to Amyloid-β and in the Cortex of Aged Rats. Riffat Tanveer, et al. J Biol Chem. 2012 Oct 5;287(41):34709-34721. PMC3464574, F7
Pathway figure: The endocannabinoid AEA positively regulates the Notch pathway
